Curated chemical-gene interactions, Comparative Toxicogenomics Database (part 1 of 2)
Organism: Gallus gallus

The compound results in increased expression of mRNA:
- ABCC1, AHR, BID, CASP6, CASP7, CASP8, CYP1A1, CYP1A5, CYP1B1, CYP2C18, CYP2C45, CYP3A4, CYP3A9, FASL, GSTA, NR1I2 (PMID 34902763)
- BECN1, EIF2A, EIF2AK3, HSPA5, MAP1LC3B, SQSTM1 (PMID 37860879)
- BAK1, CASP3, CASP9, CYCS (PMID 25035189)
- NOS2, PTGS2, TNF (PMID 25937150)
- BAX (PMID 21262342)
- TP53 (PMID 24839000)

The compound results in decreased expression of mRNA:
- GSTA2, GSTA3, GSTO1, GSTT1, ITGB1, ITGB4, PTK2 (PMID 34902763)
- GJA1, IL10, MFN2 (PMID 37860879)
- BCL2, XIAP (PMID 21262342)
- BCL2L1, CALM2 (PMID 25035189)

The compound results in increased expression of protein:
- BECN1, EIF2A, EIF2AK3, HSPA5, MAP1LC3B, MFN2, PINK1, SQSTM1 (PMID 37860879)
- CASP8 (PMID 34902763)
- HMOX1 (PMID 2759551)
- PTGS2 (PMID 25937150)

The compound results in decreased expression of protein:
- GJA1, IL10 (PMID 37860879)
- PTK2 (PMID 34902763)

The compound affects the expression of mRNA:
- ABCB1, NR1I3 (PMID 34902763)

The compound results in increased activity of protein:
- CASP3 (PMID 21262342)
- NOS2 (PMID 24839000)

The compound affects the localization of protein:
- CASP3 (PMID 21262342)

The compound results in decreased activity of protein:
- CAT (PMID 25035189)

The compound results in increased phosphorylation of protein:
- GJA1 (PMID 37860879)

Interactions in context:
- the compound promotes the reaction [ferric nitrilotriacetate promotes the reaction [Glutethimide results in increased expression of ALAS1 protein]] (PMID 2759551)
- 4-phenylbutyric acid inhibits the reaction [[the compound results in increased abundance of Cadmium] which results in increased expression of ATF6B mRNA] (PMID 37831247)
- 4-phenylbutyric acid inhibits the reaction [[the compound results in increased abundance of Cadmium] which results in increased expression of ATF6B protein] (PMID 37831247)
- [the compound results in increased abundance of Cadmium] which results in increased expression of ATF6B mRNA (PMID 37831247)
- [the compound results in increased abundance of Cadmium] which results in increased expression of ATF6B protein (PMID 37831247)
- necrostatin-1 inhibits the reaction [[the compound results in increased abundance of Cadmium] which results in increased expression of ATF6B mRNA] (PMID 37831247)
- necrostatin-1 inhibits the reaction [[the compound results in increased abundance of Cadmium] which results in increased expression of ATF6B protein] (PMID 37831247)
- Sodium Selenite inhibits the reaction [[the compound results in increased abundance of Cadmium] which results in increased expression of ATF6B mRNA] (PMID 37831247)
- Sodium Selenite inhibits the reaction [[the compound results in increased abundance of Cadmium] which results in increased expression of ATF6B protein] (PMID 37831247)
- albicanol inhibits the reaction [[the compound results in increased abundance of Cadmium] which results in increased expression of BAK1 mRNA] (PMID 33502412)
- [the compound results in increased abundance of Cadmium] which results in increased expression of BAK1 mRNA (PMID 33502412)
- Selenium inhibits the reaction [the compound results in increased expression of BAK1 mRNA] (PMID 25035189)
- albicanol inhibits the reaction [[the compound results in increased abundance of Cadmium] which results in increased expression of BAX protein] (PMID 33502412)
- [the compound results in increased abundance of Cadmium] which results in increased expression of BAX mRNA (PMID 36435000)
- [the compound results in increased abundance of Cadmium] which results in increased expression of BAX protein (PMID 33502412)
- Quercetin inhibits the reaction [the compound results in increased expression of BAX mRNA] (PMID 21262342)
- [Sodium Selenite results in increased abundance of Selenium] inhibits the reaction [[the compound results in increased abundance of Cadmium] which results in increased expression of BAX mRNA] (PMID 36435000)
- albicanol inhibits the reaction [[the compound results in increased abundance of Cadmium] which results in decreased expression of BCL2 mRNA] (PMID 33502412)
- albicanol inhibits the reaction [[the compound results in increased abundance of Cadmium] which results in decreased expression of BCL2 protein] (PMID 33502412)
- [the compound results in increased abundance of Cadmium] which results in decreased expression of BCL2 mRNA (PMID 33502412, 36435000)
- [the compound results in increased abundance of Cadmium] which results in decreased expression of BCL2 protein (PMID 33502412)
- Quercetin inhibits the reaction [the compound results in decreased expression of BCL2 mRNA] (PMID 21262342)
- Selenium inhibits the reaction [the compound results in decreased expression of BCL2 mRNA] (PMID 25035189)
- [Sodium Selenite results in increased abundance of Selenium] inhibits the reaction [[the compound results in increased abundance of Cadmium] which results in decreased expression of BCL2 mRNA] (PMID 36435000)
- Selenium inhibits the reaction [the compound results in decreased expression of BCL2L1 mRNA] (PMID 25035189)
- Selenium analog inhibits the reaction [the compound results in increased expression of BECN1 mRNA] (PMID 37860879)
- Selenium analog inhibits the reaction [the compound results in increased expression of BECN1 protein] (PMID 37860879)
- Selenium inhibits the reaction [the compound results in decreased expression of CALM2 mRNA] (PMID 25035189)
- albicanol inhibits the reaction [[the compound results in increased abundance of Cadmium] which results in increased expression of CASP3 protein] (PMID 33502412)
- [the compound results in increased abundance of Cadmium] which results in increased expression of CASP3 protein (PMID 33502412)
- Quercetin inhibits the reaction [the compound affects the localization of CASP3 protein] (PMID 21262342)
- Quercetin inhibits the reaction [the compound results in increased activity of CASP3 protein] (PMID 21262342)
- Selenium inhibits the reaction [the compound results in increased expression of CASP3 mRNA] (PMID 25035189)
- 4-phenylbutyric acid inhibits the reaction [[the compound results in increased abundance of Cadmium] which results in decreased expression of CASP8 mRNA] (PMID 37831247)
- 4-phenylbutyric acid inhibits the reaction [[the compound results in increased abundance of Cadmium] which results in decreased expression of CASP8 protein] (PMID 37831247)
- [the compound results in increased abundance of Cadmium] which results in decreased expression of CASP8 mRNA (PMID 37831247)
- [the compound results in increased abundance of Cadmium] which results in decreased expression of CASP8 protein (PMID 37831247)
- necrostatin-1 inhibits the reaction [[the compound results in increased abundance of Cadmium] which results in decreased expression of CASP8 mRNA] (PMID 37831247)
- necrostatin-1 inhibits the reaction [[the compound results in increased abundance of Cadmium] which results in decreased expression of CASP8 protein] (PMID 37831247)
- Sodium Selenite inhibits the reaction [[the compound results in increased abundance of Cadmium] which results in decreased expression of CASP8 mRNA] (PMID 37831247)
- Sodium Selenite inhibits the reaction [[the compound results in increased abundance of Cadmium] which results in decreased expression of CASP8 protein] (PMID 37831247)
- albicanol inhibits the reaction [[the compound results in increased abundance of Cadmium] which results in increased expression of CASP9 mRNA] (PMID 33502412)
- albicanol inhibits the reaction [[the compound results in increased abundance of Cadmium] which results in increased expression of CASP9 protein] (PMID 33502412)
- [the compound results in increased abundance of Cadmium] which results in increased expression of CASP9 mRNA (PMID 33502412, 36435000)
- [the compound results in increased abundance of Cadmium] which results in increased expression of CASP9 protein (PMID 33502412)
- Selenium inhibits the reaction [the compound results in increased expression of CASP9 mRNA] (PMID 25035189)
- [Sodium Selenite results in increased abundance of Selenium] inhibits the reaction [[the compound results in increased abundance of Cadmium] which results in increased expression of CASP9 mRNA] (PMID 36435000)
- [the compound results in increased abundance of Cadmium] which results in decreased activity of CAT protein (PMID 37831247)
- Selenium inhibits the reaction [the compound results in decreased activity of CAT protein] (PMID 25035189)
- Sodium Selenite inhibits the reaction [[the compound results in increased abundance of Cadmium] which results in decreased activity of CAT protein] (PMID 37831247)
- the compound inhibits the reaction [CNTF protein results in increased phosphorylation of STAT3 protein] (PMID 16843830)
- [the compound results in increased abundance of Cadmium] which results in increased expression of CYCS mRNA (PMID 36435000)
- Selenium inhibits the reaction [the compound results in increased expression of CYCS mRNA] (PMID 25035189)
- [Sodium Selenite results in increased abundance of Selenium] inhibits the reaction [[the compound results in increased abundance of Cadmium] which results in increased expression of CYCS mRNA] (PMID 36435000)
- 4-phenylbutyric acid inhibits the reaction [[the compound results in increased abundance of Cadmium] which results in increased expression of DDIT3 mRNA] (PMID 37831247)
- 4-phenylbutyric acid inhibits the reaction [[the compound results in increased abundance of Cadmium] which results in increased expression of DDIT3 protein] (PMID 37831247)
- [the compound results in increased abundance of Cadmium] which results in increased expression of DDIT3 mRNA (PMID 37831247)
- [the compound results in increased abundance of Cadmium] which results in increased expression of DDIT3 protein (PMID 37831247)
- necrostatin-1 inhibits the reaction [[the compound results in increased abundance of Cadmium] which results in increased expression of DDIT3 mRNA] (PMID 37831247)
- necrostatin-1 inhibits the reaction [[the compound results in increased abundance of Cadmium] which results in increased expression of DDIT3 protein] (PMID 37831247)
- Sodium Selenite inhibits the reaction [[the compound results in increased abundance of Cadmium] which results in increased expression of DDIT3 mRNA] (PMID 37831247)
- Sodium Selenite inhibits the reaction [[the compound results in increased abundance of Cadmium] which results in increased expression of DDIT3 protein] (PMID 37831247)
- Selenium analog inhibits the reaction [the compound results in increased expression of EIF2A mRNA] (PMID 37860879)
- Selenium analog inhibits the reaction [the compound results in increased expression of EIF2A protein] (PMID 37860879)
- 4-phenylbutyric acid inhibits the reaction [[the compound results in increased abundance of Cadmium] which results in increased expression of EIF2AK2 protein] (PMID 37831247)
- 4-phenylbutyric acid inhibits the reaction [[the compound results in increased abundance of Cadmium] which results in increased expression of EIF2AK3 mRNA] (PMID 37831247)
- [the compound results in increased abundance of Cadmium] which results in increased expression of EIF2AK3 mRNA (PMID 37831247)
- [the compound results in increased abundance of Cadmium] which results in increased expression of EIF2AK3 protein (PMID 37831247)
- necrostatin-1 inhibits the reaction [[the compound results in increased abundance of Cadmium] which results in increased expression of EIF2AK3 mRNA] (PMID 37831247)
- necrostatin-1 inhibits the reaction [[the compound results in increased abundance of Cadmium] which results in increased expression of EIF2AK3 protein] (PMID 37831247)
- Selenium analog inhibits the reaction [the compound results in increased expression of EIF2AK3 mRNA] (PMID 37860879)
- Selenium analog inhibits the reaction [the compound results in increased expression of EIF2AK3 protein] (PMID 37860879)
- Sodium Selenite inhibits the reaction [[the compound results in increased abundance of Cadmium] which results in increased expression of EIF2AK3 mRNA] (PMID 37831247)
- Sodium Selenite inhibits the reaction [[the compound results in increased abundance of Cadmium] which results in increased expression of EIF2AK3 protein] (PMID 37831247)
- 4-phenylbutyric acid inhibits the reaction [[the compound results in increased abundance of Cadmium] which results in increased expression of ERN1 mRNA] (PMID 37831247)
- 4-phenylbutyric acid inhibits the reaction [[the compound results in increased abundance of Cadmium] which results in increased expression of ERN1 protein] (PMID 37831247)
- [the compound results in increased abundance of Cadmium] which results in increased expression of ERN1 mRNA (PMID 37831247)
- [the compound results in increased abundance of Cadmium] which results in increased expression of ERN1 protein (PMID 37831247)
- necrostatin-1 inhibits the reaction [[the compound results in increased abundance of Cadmium] which results in increased expression of ERN1 mRNA] (PMID 37831247)
- necrostatin-1 inhibits the reaction [[the compound results in increased abundance of Cadmium] which results in increased expression of ERN1 protein] (PMID 37831247)
- Sodium Selenite inhibits the reaction [[the compound results in increased abundance of Cadmium] which results in increased expression of ERN1 mRNA] (PMID 37831247)
- Sodium Selenite inhibits the reaction [[the compound results in increased abundance of Cadmium] which results in increased expression of ERN1 protein] (PMID 37831247)
- Selenium analog inhibits the reaction [the compound results in decreased expression of GJA1 mRNA] (PMID 37860879)
- Selenium analog inhibits the reaction [the compound results in decreased expression of GJA1 protein] (PMID 37860879)
- Selenium analog inhibits the reaction [the compound results in increased phosphorylation of GJA1 protein] (PMID 37860879)
- 4-phenylbutyric acid inhibits the reaction [[the compound results in increased abundance of Cadmium] which results in increased expression of GPR78 mRNA] (PMID 37831247)
- [the compound results in increased abundance of Cadmium] which results in increased expression of GPR78 mRNA (PMID 37831247)
- [the compound results in increased abundance of Cadmium] which results in increased expression of GPR78 protein (PMID 37831247)
- Sodium Selenite inhibits the reaction [[the compound results in increased abundance of Cadmium] which results in increased expression of GPR78 mRNA] (PMID 37831247)
- 4-phenylbutyric acid inhibits the reaction [[the compound results in increased abundance of Cadmium] which results in increased expression of GRP78 protein] (PMID 37831247)
- necrostatin-1 inhibits the reaction [[the compound results in increased abundance of Cadmium] which results in increased expression of GRP78 mRNA] (PMID 37831247)
- necrostatin-1 inhibits the reaction [[the compound results in increased abundance of Cadmium] which results in increased expression of GRP78 protein] (PMID 37831247)
- Sodium Selenite inhibits the reaction [[the compound results in increased abundance of Cadmium] which results in increased expression of GRP78 protein] (PMID 37831247)
- the compound promotes the reaction [Glutethimide results in increased expression of HMOX1 protein] (PMID 2759551)
- Selenium analog inhibits the reaction [the compound results in increased expression of HSPA5 mRNA] (PMID 37860879)
- Selenium analog inhibits the reaction [the compound results in increased expression of HSPA5 protein] (PMID 37860879)
- Selenium analog inhibits the reaction [the compound results in decreased expression of IL10 mRNA] (PMID 37860879)
- Selenium analog inhibits the reaction [the compound results in decreased expression of IL10 protein] (PMID 37860879)
- 4-phenylbutyric acid inhibits the reaction [[the compound results in increased abundance of Cadmium] which results in increased expression of LITAF mRNA] (PMID 37831247)
- 4-phenylbutyric acid inhibits the reaction [[the compound results in increased abundance of Cadmium] which results in increased expression of LITAF protein] (PMID 37831247)
- [the compound results in increased abundance of Cadmium] which results in increased expression of LITAF mRNA (PMID 37831247)
- [the compound results in increased abundance of Cadmium] which results in increased expression of LITAF protein (PMID 37831247)
- necrostatin-1 inhibits the reaction [[the compound results in increased abundance of Cadmium] which results in increased expression of LITAF mRNA] (PMID 37831247)
- necrostatin-1 inhibits the reaction [[the compound results in increased abundance of Cadmium] which results in increased expression of LITAF protein] (PMID 37831247)
- Sodium Selenite inhibits the reaction [[the compound results in increased abundance of Cadmium] which results in decreased expression of LITAF mRNA] (PMID 37831247)
- Sodium Selenite inhibits the reaction [[the compound results in increased abundance of Cadmium] which results in decreased expression of LITAF protein] (PMID 37831247)
- Selenium analog inhibits the reaction [the compound results in increased expression of MAP1LC3B mRNA] (PMID 37860879)
- Selenium analog inhibits the reaction [the compound results in increased expression of MAP1LC3B protein] (PMID 37860879)
- 4-phenylbutyric acid inhibits the reaction [[the compound results in increased abundance of Cadmium] which results in increased expression of MAPK9 mRNA] (PMID 37831247)
- 4-phenylbutyric acid inhibits the reaction [[the compound results in increased abundance of Cadmium] which results in increased expression of MAPK9 protein] (PMID 37831247)
- [the compound results in increased abundance of Cadmium] which results in increased expression of MAPK9 mRNA (PMID 37831247)
- [the compound results in increased abundance of Cadmium] which results in increased expression of MAPK9 protein (PMID 37831247)
- necrostatin-1 inhibits the reaction [[the compound results in increased abundance of Cadmium] which results in increased expression of MAPK9 mRNA] (PMID 37831247)
- necrostatin-1 inhibits the reaction [[the compound results in increased abundance of Cadmium] which results in increased expression of MAPK9 protein] (PMID 37831247)
- Sodium Selenite inhibits the reaction [[the compound results in increased abundance of Cadmium] which results in increased expression of MAPK9 mRNA] (PMID 37831247)
- Sodium Selenite inhibits the reaction [[the compound results in increased abundance of Cadmium] which results in increased expression of MAPK9 protein] (PMID 37831247)
- Selenium analog inhibits the reaction [the compound results in increased expression of MFN2 protein] (PMID 37860879)
- 4-phenylbutyric acid inhibits the reaction [[the compound results in increased abundance of Cadmium] which results in increased expression of MLKL mRNA] (PMID 37831247)
- 4-phenylbutyric acid inhibits the reaction [[the compound results in increased abundance of Cadmium] which results in increased expression of MLKL protein] (PMID 37831247)
- [the compound results in increased abundance of Cadmium] which results in increased expression of MLKL mRNA (PMID 37831247)
- [the compound results in increased abundance of Cadmium] which results in increased expression of MLKL protein (PMID 37831247)
- necrostatin-1 inhibits the reaction [[the compound results in increased abundance of Cadmium] which results in increased expression of MLKL mRNA] (PMID 37831247)
- necrostatin-1 inhibits the reaction [[the compound results in increased abundance of Cadmium] which results in increased expression of MLKL protein] (PMID 37831247)
- Sodium Selenite inhibits the reaction [[the compound results in increased abundance of Cadmium] which results in increased expression of MLKL mRNA] (PMID 37831247)
- Sodium Selenite inhibits the reaction [[the compound results in increased abundance of Cadmium] which results in increased expression of MLKL protein] (PMID 37831247)
- albicanol inhibits the reaction [[the compound results in increased abundance of Cadmium] which results in increased activity of NOS2 protein] (PMID 33502412)
- albicanol inhibits the reaction [[the compound results in increased abundance of Cadmium] which results in increased expression of NOS2 mRNA] (PMID 33502412)
- albicanol inhibits the reaction [[the compound results in increased abundance of Cadmium] which results in increased expression of NOS2 protein] (PMID 33502412)
- [the compound co-treated with Sodium Selenite] affects the activity of NOS2 protein (PMID 25937150)
- [the compound co-treated with Sodium Selenite] affects the expression of NOS2 mRNA (PMID 25937150)
- [the compound results in increased abundance of Cadmium] which results in increased activity of NOS2 protein (PMID 33502412)
- [the compound results in increased abundance of Cadmium] which results in increased expression of NOS2 mRNA (PMID 33502412)
- [the compound results in increased abundance of Cadmium] which results in increased expression of NOS2 protein (PMID 33502412)
- Sodium Selenite inhibits the reaction [the compound results in increased activity of NOS2 protein] (PMID 24839000)
- 4-phenylbutyric acid inhibits the reaction [[the compound results in increased abundance of Cadmium] which results in increased expression of PARP1 mRNA] (PMID 37831247)
- 4-phenylbutyric acid inhibits the reaction [[the compound results in increased abundance of Cadmium] which results in increased expression of PARP1 protein] (PMID 37831247)

Compound: Cadmium Chloride (MeSH D019256)
